RNA-Holder (cpd28041) in ModelSEED biochemistry

formula C10H14O16P3R4, charge -3; SMILES *OP(=O)([O-])OC[C@H]1O[C@@H](*)[C@H](O)[C@@H]1OP(=O)([O-])OC[C@H]1O[C@@H](*)[C@H](O)[C@@H]1OP(=O)([O-])O*

Synonyms: a ribonucleic acid

MetaCyc RNA-Holder

Formed in:
- RNA-DNA-hybrids <=> DNA-Holder + RNA-Holder (rxn21432, EC 3.1.26.13)
- ATP + p-his-tRNAS + 3Prime-OH-Terminated-RNAs <=> PPi + AMP + RNA-Holder (rxn41932, EC 6.5.1.3)
- App-his-tRNAs + 3Prime-OH-Terminated-RNAs <=> AMP + 2 H+ + RNA-Holder (rxn42365)
- H2O + GTP + 5Prime-OH-Terminated-RNAs + Cyclic-Phosphate-Terminated-RNAs <=> PPi + H+ + GMP + RNA-Holder (rxn42616, EC 6.5.1.8)
- GTP + 3-Prime-Phosphate-Terminated-RNAs + 5Prime-OH-Terminated-RNAs <=> PPi + GMP + RNA-Holder (rxn43810)
- 5Prime-OH-Terminated-RNAs + RNA-with-3-prime-pp-5-prime-G-cap <=> H+ + GMP + RNA-Holder (rxn43873)
- H2O + RNA-DNA-hybrids <=> DNA-Holder + RNA-Holder (rxn46265, EC 3.1.26.13)
- H2O + ATP + a DNA:RNA duplex <=> ADP + Phosphate + RNA-Holder + Single-Stranded-DNAs (rxn57286)
- Phosphate + RNA-Holder <=> Nucleoside-Diphosphates + RNA-Holder (rxn60842)
- Nucleoside-Triphosphates + RNA-Holder <=> PPi + RNA-Holder (rxn60853)
Consumed in:
- H2O + RNA-Holder <=> 3-Prime-Ribonucleoside-Monophosphates (rxn17800, EC 3.1.14.1)
- H2O + RNA-Holder <=> 3-Prime-Ribonucleoside-Monophosphates + 3-phosphooligonucleotides (rxn17839, EC 3.1.27.1)
- H2O + RNA-Holder <=> 23-Cyclic-Nucleotides (rxn17841, EC 3.1.27.2)
- H2O + RNA-Holder <=> 3-Phosphomonucleotides + 3-phosphooligonucleotides (rxn17842, EC 3.1.27.4)
- RNA-Holder <=> Nucleoside-Monophosphates (rxn26075, EC 3.1.13.-)
- RNA-Holder <=> 23-cyclic-nucloetide-PO4 + 3-phosphooligonucleotides (rxn26311, EC 3.1.27.-)
- H2O + RNA-Holder <=> H+ + 3-Prime-Phosphate-Terminated-RNAs + 5Prime-OH-Terminated-RNAs (rxn40666, EC 3.1.27.1)
- H2O + RNA-Holder <=> Nucleoside-Monophosphates (rxn45059, EC 3.1.13.-)
- H2O + RNA-Holder <=> 3-Phosphomonucleotides (rxn45309, EC 3.1.14.1)
- RNA-Holder <=> 5Prime-OH-Terminated-RNAs + Cyclic-Phosphate-Terminated-RNAs (rxn46624, EC 3.1.27.2)